SynGO synapse annotation of Kcnc1
Organism: Rattus norvegicus
Type: Gene Ontology causal activity model
Rationale: Immunostaining in Calyx in wistar Rats. 21/2/2017 Pim: -Authors conclude presynaptic localization in the legend of Fig 5: " Immunofluorescence signals of Kv channels that overlapped with synaptophysin signals were taken as **presynaptic signals**, and their averaged intensities were determined by densitometric measurements (filled columns). " -"Integral" term derived form the TM domains in KCNC1.. Experimental description: MM: Immunocytochemistry. Wistar rats (13-15 d old) were anesthetized with Nembutal and transcardially perfused with a fixative (4% parafor- maldehyde and 0.1% picric acid in 0.1 M sodium phosphate, pH 7.4). After fixation, rats were decapitated, and tissue blocks of the brainstem including the MNTB region were removed for postfixation for 1 d at 4°C
Gene products: Kcnc1

Annotated activities:
1. activity of Kcnc1 [PMID 14614103]
   occurs in: presynaptic membrane (part of calyx of Held) [PMID 14614103]